abscisic acid degradation to phaseic acid (MetaCyc pathway; reactions matched in BKMS-react)

-  (EC 1.14.14.eo): 2-cis-abscisate + reduced [NADPH-hemoprotein reductase] + dioxygen = 8'-hydroxyabscisate + oxidized [NADPH-hemoprotein reductase] + H2O
   note: natural substrates, generic, protein
   ids: MetaCyc 1.14.13.93-RXN
-  (EC 1.1.1): dihydroxyphaseate + oxidized electron carrier = phaseate + reduced two electron carrier
   note: natural substrates, generic
   ids: MetaCyc RXN-8154
- no enzyme assigned: 8'-Hydroxyabscisate <=> Phaseic acid
   note: natural substrates
   ids: KEGG R07576; MetaCyc RXN-8153
Gene names in square brackets are Swiss-Prot proteins with that EC number.